# Slc16a4
Organism: Mus musculus
Protein name: Probable monocarboxylate transporter 5

Ligands in cell-cell communication lists:
- H2-T23 (H-2 class I histocompatibility antigen, D-37 alpha chain): listed by OmniPath ligrecextra